Compound: Grayanotoxin I
KEGG compound C09103
Also called: Rhodotoxine

[Properties]
Formula: C22H36O7
Exact mass: 412.2461
Mol weight: 412.52

[Classification]
Lipids > PR  Prenol lipids > PR01 Isoprenoids > PR0104 C20 isoprenoids (diterpenes) > PR010418 Leucothol and grayanotoxane diterpenoids
Phytochemical compounds > Terpenoids > Diterpenoids (C20) > Grayanoids
Natural toxins > Phytotoxins > Terpenoids > Diterpenoids

[Cross-references]
CAS: 4720-09-6
PubChem: 11295
ChEBI: 182763 5542
KNApSAcK: C00003434
J-GLOBAL: J15.456C
